Pathway figure: Wnt/Beta-catenin signaling pathway
Paper: Cross-talk between Wnt/β-catenin and Hippo signaling pathways: a brief review. Minseong Kim, et al. BMB Rep. 2014 Oct;47(10):540-545. PMC4261510, Fig. 1
Text mining of the figure suggests these Homo sapiens genes: AXIN2, CHKA, WNT11, WNT2B, WNT2, AXIN1, WNT7A, DVL1, WNT1, MYC, DVL3, TEF, WNT10A, GSK3B, WNT5B, APC, WNT8A, WNT4, WNT6, WNT10B, LRP6, WNT3, WNT8B, LRP5, WNT9B, WNT9A, WNT16, WNT5A, DVL2, CCND1, WNT7B, WNT3A

Caption: Wnt/β-catenin signaling pathway. Schematic diagram for the core components and signal transduction of Wnt/β-catenin pathway. (A) In the absence of Wnt, GSK3β and CK1 phosphorylate β-catenin degradation complex which includes APC and Axin. The phosphorylated β-catenin is recognized by β-TrCP and subsequently degraded by proteasomal pathway. As a result, TCF/LEF1 suppresses the expression of target genes. (B) In the presence of Wnt, binding of Wnt to Fz and its co-receptor LRP5/6 leads to phosphorylation of LRP6. Axin, itself alone or whole β-catenin degradation complex including Axin, translocates to the phosphorylated LRP5/6, which leads to stabilization of cytoplasmic β-catenin. The stabilized β-catenin translocates into the nucleus and interacts with TCF/LEF1, which in turn enhances the expression of target genes.
